Complex: MIS18 complex
Species: Homo sapiens
Database: CORUM
Synonyms: MIS18A-OIP5-MIS18BP1 complex
Functions: CENP-A containing nucleosome
Cell line: HeLa cells
Purification: coimmunoprecipitation
Reference: PMID 17199038

Subunits (3):
- MIS18BP1 (MIS18 binding protein 1): Mis18-binding protein 1
- MIS18A (MIS18 kinetochore protein A): Protein Mis18-alpha
- OIP5 (Opa interacting protein 5): Protein Mis18-beta
